Pathway figure: CCR5 in HIV-associated neurocognitive disorders
Paper: The role of CCR5 in HIV-associated neurocognitive disorders. Cecile Riviere-Cazaux, et al. Heliyon. 2022 Jul;8(7):e09950. PMC9294194, F1
Candidate Homo sapiens genes, from OCR of the figure and alias matching: ITIH4, CD4, CREB1, CREB3, CREB5, CREB3L1, CREB3L2, CREB3L3, CREB3L4, CREM, ATF1, ATF2, DAPK3, MAP3K12, DLK1, MAPK1, MAPK3, MAPK11, MAPK12, MAPK13, MAPK14, MAPK8, MAPK9, MAPK10, CCR5

Caption: CCR5 and HAND. Binding of HIV-1 via its gp120 V3 domain to CCR5 leads to activation of this chemokine receptor. This triggers two different signaling pathways that may lead to the cognitive deficits in HAND. An acute, direct pathway (red arrows) inhibits CREB, MAPK, and dual leucine zipper kinase (DLK), subsequently inhibiting synaptic plasticity. A chronic, indirect pathway (green arrows) activates microglia, causing neuroinflammation, neuronal dysfunction, and synaptodendritic injury. Both pathways result in HIV-associated plasticity and cognitive function deficits. Maraviroc and other CCR5 antagonists block gp120 binding to CCR5, ameliorating these deficits.
